Left side:
- (3R)-3-{[carboxy(hydroxy)methyl]amino}butanoate [(3R)-3-{[carboxy(hydroxy)methyl]amino}butanoic acid zwitterion(1−)]: CHEBI:193083; formula C6H10NO5, charge -1; SMILES C[C@H](CC(=O)[O-])[NH2+]C(O)C(=O)[O-]
- 2-oxoglutarate [2-oxoglutarate(2−)]: CHEBI:16810; formula C5H4O5, charge -2; SMILES O=C([O-])CCC(=O)C(=O)[O-]
- O2 [dioxygen]: CHEBI:15379; formula O2, charge 0; SMILES O=O
Right side:
- (3R)-3-isocyanylbutanoate: CHEBI:193085; formula C5H6NO2, charge -1; SMILES [C-]#[N+][C@H](C)CC(=O)[O-]
- succinate [succinate(2−)]: CHEBI:30031; formula C4H4O4, charge -2; SMILES O=C([O-])CCC(=O)[O-]
- 2 x CO2 [carbon dioxide]: CHEBI:16526; formula CO2, charge 0; SMILES O=C=O
- 2 x H2O [water]: CHEBI:15377; formula H2O, charge 0; SMILES O
Reaction SMILES (left to right): C[C@H](CC(=O)[O-])[NH2+]C(O)C(=O)[O-].O=C([O-])CCC(=O)C(=O)[O-].O=O>>[C-]#[N+][C@H](C)CC(=O)[O-].O=C([O-])CCC(=O)[O-].O=C=O.O=C=O.[H]O[H].[H]O[H]
Status: approved, chemically balanced.

Enzymes curated in Swiss-Prot (1 proteins, 1 organisms):
- Streptomyces coeruleorubidus: ScoE, (3R)-3-[(carboxymethyl)amino]fatty acid oxygenase/decarboxylase (A0A3B6UEU3; physiological direction left-to-right; curator inference; PMID:32074393, PMID:33361191)

Literature: PMID:29906336, PMID:28634299, PMID:33361191

These participants make up RHEA:74951: (3R)-3-{[carboxy(hydroxy)methyl]amino}butanoate + 2-oxoglutarate + O2 = (3R)-3-isocyanylbutanoate + succinate + 2 CO2 + 2 H2O
Cross-references: MetaCyc RXN-22659
Comment: RHEA:74951 part of RHEA:74935
Specific form of: a (3R)-3-{[carboxy(hydroxy)methyl]amino}fatty acid + 2-oxoglutarate + O2 = a (3R)-3-isocyanyl-fatty acid + succinate + 2 CO2 + 2 H2O (RHEA:74943)
